# PdxR regulon

Organism: Listeria seeligeri serovar 1/2b str. SLCC3954
Source: RegPrecise 3
Regulator type: Transcription factor
Size: 3 genes in 2 operons
Method: comparative genomics reconstruction; positions are relative to the first gene's start codon

Regulated operons:
Operon pdxR
  Site: AATTGGATG-(10)-CATCCAATT at -48 (score 10.4)
  pdxR (lse_2090): Predicted transcriptional regulator of pyridoxine metabolism, GntR family
Operon pdxS-pdxT
  Site: AATTGGATG-(10)-CATCCAATT at -104 (score 10.4)
  pdxS (lse_2091): Pyridoxine biosynthesis glutamine amidotransferase, synthase subunit (EC 2.4.2.-)
  pdxT (lse_2092): Pyridoxine biosynthesis glutamine amidotransferase, glutaminase subunit (EC 2.4.2.-)

Biological process: Pyridoxine biosynthesis
Effector: Pyridoxal-5-phosphate
Regulator family: GntR/MocR
Regulator locus tag: lse_2090
Regulog: PdxR - Listeriaceae
